MNXR122718: RXN-9226.c

Reaction: H(+) + O2 + NADPH + 2-methoxy-6-(all-trans-heptaprenyl)phenol = NADP(+) + 2-methoxy-6-(all-trans-heptaprenyl)benzene-1,4-diol + H2O
Mass and charge balanced.
Compounds:
- H(+) (MNXM1; mnx:PROTON), H, charge 1, SMILES [H+]
- O2 (MNXM735438; chebi:15379), O2, charge 0, SMILES O=O
- NADPH (MNXM738702; chebi:57783), C21H26N7O17P3, charge -4, SMILES NC(=O)C1=CN([C@@H]2O[C@H](COP(=O)([O-])OP(=O)([O-])OC[C@H]3O[C@@H](N4C=NC5=C4N=CN=C5N)[C@H](OP(=O)([O-])[O-])[C@@H]3O)[C@@H](O)[C@H]2O)C=CC1
- 2-methoxy-6-(all-trans-heptaprenyl)phenol (MNXM8067; chebi:84521), C42H64O2, charge 0, SMILES COC1=C(O)C(C/C=C(\C)CC/C=C(\C)CC/C=C(\C)CC/C=C(\C)CC/C=C(\C)CC/C=C(\C)CCC=C(C)C)=CC=C1
- NADP(+) (MNXM5; chebi:58349), C21H25N7O17P3, charge -3, SMILES NC(=O)C1=CC=C[N+]([C@@H]2O[C@H](COP(=O)([O-])OP(=O)([O-])OC[C@H]3O[C@@H](N4C=NC5=C4N=CN=C5N)[C@H](OP(=O)([O-])[O-])[C@@H]3O)[C@@H](O)[C@H]2O)=C1
- 2-methoxy-6-(all-trans-heptaprenyl)benzene-1,4-diol (MNXM9852; chebi:84528), C42H64O3, charge 0, SMILES COC1=C(O)C(C/C=C(\C)CC/C=C(\C)CC/C=C(\C)CC/C=C(\C)CC/C=C(\C)CC/C=C(\C)CCC=C(C)C)=CC(O)=C1
- H2O (WATER; mnx:WATER), H2O, charge 0, SMILES [H]O[H]
EC numbers: 1.14.13.-; 1.14.13.M56

The same reaction in each source database:
- MetaCyc RXN-9226: 2-methoxy-6-(all-trans-heptaprenyl)phenol + dioxygen + NADPH + H+ => 2-methoxy-6-all trans-heptaprenyl-1,4-benzoquinol + H2O + NADP+
- ModelSEED rxn25459 (RXN-9226.c): NADPH + O2 + H+ + 2-methoxy-6-(all-trans-heptaprenyl)phenol = H2O + NADP + 2-methoxy-6-all trans-heptaprenyl-2-methoxy-1,4-benzoquinol
